Organism: Escherichia coli K-12 MG1655
EC: 1.3.1.87
Specific function: Converts 3-phenylpropionate-dihydrodiol (PP-dihydrodiol) and cinnamic acid-dihydrodiol (CI-dihydrodiol) into 3-(2,3-dihydroxylphenyl)propanoic acid (DHPP) and 2,3-dihydroxicinnamic acid (DHCI), respectively (By similarity). Converts 3-phenylpropionate-dihydrodiol (PP-dihydrodiol) and cinnamic acid-dihydrodiol (CI-dihydrodiol) into 3-(2,3-dihydroxylphenyl)propanoic acid (DHPP) and 2,3-dihydroxicinnamic acid (DHCI), respectively (By similarity).

Pathways:
Microbial metabolism in diverse environments (ec01120); Phenylalanine metabolism (ec00360)

Metabolites:
2-Hydroxy-3-(4-hydroxyphenyl)propenoic acid; 3-(2,3-Dihydroxyphenyl)propanoate; 3-(2,3-Dihydroxyphenyl)propionic acid; cis-3-(3-Carboxyethenyl)-3,5-cyclohexadiene-1,2-diol; Cis-3-(3-carboxyethyl)-3,5-cyclohexadiene-1,2-diol; cis-3-(Carboxy-ethyl)-3,5-cyclo-hexadiene-1,2-diol; Hydrogen ion; NAD; NADH; Trans-2,3-Dihydroxycinnamate

References:
PMID 9278503, PMID 9603882, PMID 16738553, PMID 9205837

Protein: 3-phenylpropionate-dihydrodiol/cinnamic acid-dihydrodiol dehydrogenase (hcaB, b2541, UniProt P0CI31); also called 2,3-dihydroxy-2,3-dihydrophenylpropionate dehydrogenase, 3-(cis-5,6-dihydroxycyclohexa-1,3-dien-1-yl)propanoate dehydrogenase, CI-dihydrodiol dehydrogenase, Cis-3-(2-carboxyethenyl)-3,5-cyclohexadiene-1,2-diol dehydrogenase, Cis-3-(2-carboxyethyl)-3,5-cyclohexadiene-1,2-diol dehydrogenase, PP-dihydrodiol dehydrogenase